Possible Homo sapiens genes, matched automatically to the figure's text: CUL3, CUL2, FBXW2, FAF1, FBXW11, SYNCRIP, FAF2, BTRC, PABPC1, PABPC4, RPL15, FBXW7, KLF2, KLF11, KLF9, AQP3, KLF5, MORF4L1, RAB5A, RAB31, RAB5B, RAB22A, SLC25A44

Caption: A NEDDylation-associated pathway controls nuclear localisation and stabilises HuR and activates cullins 1/2/3 proteins involved in the regulation of 23 human homologues related to the carboplatin response.
Paper: Chemogenomic Study of Carboplatin in Saccharomyces cerevisiae: Inhibition of the NEDDylation Process Overcomes Cellular Resistance Mediated by HuR and Cullin Proteins. Graziele Fonseca de Sousa, et al. PLoS One. 2015;10(12):e0145377. PMC4686384, Fig 5
Pathway figure: Chemogenomic Study of Carboplatin in Saccharomyces cerevisiae: Inhibition of the NEDDylation Process Overcomes Cellular Resistance Mediated by HuR and Cullin Proteins
